Folate Metabolism in an organism that the file does not name
Subsystem of Published model iMA945, a genome-scale metabolic model of an organism that the file does not name. It holds 7 reactions.
The model file names no subsystems; reactions are grouped by the subsystem or pathway that their identifiers have in BiGG, VMH, KEGG or MetaCyc, so a group may be only a fragment of its pathway.

1. dihydroneopterin aldolase
   dhnpt => 6hmhpt + gcald  (cytoplasm)

2. Glycolaldehyde dehydrogenase, EC 1.2.1.21
   gcald + h2o + nad => glyclt + 2 h + nadh  (cytoplasm)

3. formyltetrahydrofolate deformylase, EC 3.5.1.10
   10fthf + h2o => for + h + thf  (cytoplasm)

4. Glycine Cleavage System, EC 1.4.4.2, 1.8.1.4, 2.1.2.10
   gly + nad + thf => co2 + mlthf + nadh + nh4  (cytoplasm)

5. methylenetetrahydrofolate dehydrogenase (NADP), EC 1.5.1.5
   mlthf + nadp <=> methf + nadph  (cytoplasm)

6. methenyltetrahydrofolate cyclohydrolase, EC 1.5.1.15, 3.5.4.9
   h2o + methf <=> 10fthf + h  (cytoplasm)

7. 5,10-methylenetetrahydrofolate reductase (NADH), EC 1.5.1.20
   2 h + mlthf + nadh => 5mthf + nad  (cytoplasm)